Klf16 (MGI:MGI:2153049)
GO-CAM causal activity model. Organism: Mus musculus.

Annotated activities:
- Klf16 has DNA binding [sequence similarity: PMID 15820306]
- Klf16 has DNA-binding transcription factor activity [direct assay: PMID 11390978]
- Klf16 acts causally upstream of or within G protein-coupled dopamine receptor signaling pathway [direct assay: PMID 11390978]
- Klf16 acts causally upstream of or within regulation of transcription by RNA polymerase II [direct assay: PMID 11390978]